Oxidative stress response in Methanothermobacter thermautotrophicus str. Delta H
Subsystem of Casini2022 - genome scale metabolic model (iMTD22IC) of Methanothermobacter thermautotrophicus Delta H (BioModels MODEL2211290001), a genome-scale metabolic model of Methanothermobacter thermautotrophicus str. Delta H. It holds 2 reactions and 2 genes.

1. RsgA/ftnA: Ferritin iron-storage complex, EC 1.16.3.2
   4 Iron II ion, Fe2+_c + 6 water + Oxygen ⇌ 8 Intracellular proton, H+_c + 4 Lepidocrocite, Goethite (Fe(OH)O), Iron(III) oxide-hydroxide, Iron hydroxide oxide, (Fe(OH)O)[FeO(OH)] monomer  (cytosol)
   Genes: ISG35_00700

2. Hydrogen peroxide reductase (thioredoxin, Peroxiredoxin), EC 1.11.1.24
   Hydrogen peroxide, Oxydol + Reduced thioredoxin ⇌ 2 water + Oxidized thioredoxin  (cytosol)
   Genes: ISG35_00705
   KEGG R12570

Genes: ISG35_00700, ISG35_00705